MNXR178526: RXN0-7.c

Reaction: CPLX0-2541 (MNXM507120) + molybdate (MNXM726092) = CPLX0-6 (MNXM507124)
Not balanced or not checked.

The same reaction in each source database:
- ModelSEED rxn28792 (RXN0-7.c): Molybdate + CPLX0-2541 = CPLX0-6
